Relations of Homo sapiens KRT18P16 in Comparative Toxicogenomics Database, through Pathway Commons

KRT18P16 is affected by cylindrospermopsin [PMID 24921660].